schizopeptin 791 (cpd22672) in ModelSEED biochemistry

formula C42H60N7O8, charge -1, mass 791.0; SMILES CC[C@H](C)[C@@H]1NC(=O)[C@H](NC(=O)N[C@@H](C(=O)[O-])[C@@H](C)CC)CCCCNC(=O)[C@H](Cc2ccccc2)NC(=O)[C@H](C)N(C)C(=O)[C@@H](CCc2ccccc2)NC1=O; InChIKey UHGIIADZWWCEKS-ZOTLXPJXSA-M

MetaCyc CPD-10408

Formed in:
- H2O [inside] + ATP [inside] + schizopeptin 791 [outside] => ADP [inside] + Phosphate [inside] + H+ [inside] + schizopeptin 791 [inside] (rxn18627, EC 3.6.3.23)